RPS7: innate immunity interactions
Curated in InnateDB. Organism: Homo sapiens.

RNF2 interacts with RPS7 (physical association). anti bait coimmunoprecipitation, epithelial cell, prostate gland, PMID 24457600; affinity chromatography technology, PMID 24457600